CCDC168: innate immunity interactions
Curated in InnateDB. Organism: Homo sapiens.

Complex of 10 interactors (physical association). anti tag coimmunoprecipitation, epithelial cell, embryonic kidney cell line, PMID 22792062